MNXR103975: RE3573

Reaction: NADH + H(+) + 16,18-oxo-18-CoA-dinor-LTE4 = 16(S)-hydroxy-18-oxo-18-CoA-LTE4 + NAD(+)
Mass and charge balanced.
Compounds:
- NADH (MNXM10; chebi:57945), C21H27N7O14P2, charge -2, SMILES NC(=O)C1=CN([C@@H]2O[C@H](COP(=O)([O-])OP(=O)([O-])OC[C@H]3O[C@@H](N4C=NC5=C4N=CN=C5N)[C@H](O)[C@@H]3O)[C@@H](O)[C@H]2O)C=CC1
- H(+) (MNXM1; mnx:PROTON), H, charge 1, SMILES [H+]
- 16,18-oxo-18-CoA-dinor-LTE4 (MNXM734342; biggM:CE6198), C42H60N8O23P3S2, charge -5, SMILES CC(C)(COP(=O)([O-])OP(=O)([O-])OC[C@H]1O[C@@H](N2C=NC3=C(N)N=CN=C32)[C@@H](O)[C@H]1OP(=O)([O-])[O-])C(O)C(=O)NCCC(=O)NCCSC(=O)CC(=O)CCC/C=C\C=C\C=C\[C@@H](SC[C@@H]([NH3+])C(=O)[O-])[C@@H](O)CCCC(=O)[O-]
- 16(S)-hydroxy-18-oxo-18-CoA-LTE4 (MNXM734325; biggM:CE6226), C42H62N8O23P3S2, charge -5, SMILES CC(C)(COP(=O)([O-])OP(=O)([O-])OC[C@H]1O[C@@H](N2C=NC3=C(N)N=CN=C32)[C@@H](O)[C@H]1OP(=O)([O-])[O-])C(O)C(=O)NCCC(=O)NCCSC(=O)C[C@@H](O)CCC/C=C\C=C\C=C[C@@H](SC[C@@H]([NH3+])C(=O)[O-])[C@@H](O)CCCC(=O)[O-]
- NAD(+) (MNXM8; chebi:57540), C21H26N7O14P2, charge -1, SMILES NC(=O)C1=CC=C[N+]([C@@H]2O[C@H](COP(=O)([O-])OP(=O)([O-])OC[C@H]3O[C@@H](N4C=NC5=C4N=CN=C5N)[C@H](O)[C@@H]3O)[C@@H](O)[C@H]2O)=C1

The same reaction in each source database:
- BiGG RE3573X (RE3573): Nicotinamide adenine dinucleotide + 16(S)-hydroxy-18-oxo-18-CoA-LTE4 = H+ + Nicotinamide adenine dinucleotide - reduced + 16,18-oxo-18-CoA-dinor-LTE4
